fosbretabulin
organism not stated, Comparative Toxicogenomics Database, MeSH C058728

Effects on cell and tissue processes:
- fosbretabulin results in decreased tubulin complex assembly (PMID 21488686, 21663319)
